RHEA:66596: 2 tyramine + O2 = 2 dopamine

Participants:
- 2 x tyramine [tyraminium]: CHEBI:327995; formula C8H12NO, charge 1; SMILES [NH3+]CCc1ccc(O)cc1
- O2 [dioxygen]: CHEBI:15379; formula O2, charge 0; SMILES O=O
- 2 x dopamine [dopaminium(1+)]: CHEBI:59905; formula C8H12NO2, charge 1; SMILES [NH3+]CCc1ccc(O)c(O)c1
Reaction SMILES (left to right): [NH3+]CCC1=CC=C(O)C=C1.[NH3+]CCC1=CC=C(O)C=C1.O=O>>[NH3+]CCC1=CC=C(O)C(O)=C1.[NH3+]CCC1=CC=C(O)C(O)=C1
Status: approved, chemically balanced.

Enzymes curated in Swiss-Prot (1 proteins, 1 organisms):
- Anopheles gambiae (African malaria mosquito): PPO8, Phenoloxidase 8 (Q8MZM3; experimental; PMID:26732497)

Literature: PMID:26732497
